(22R,23R)-28-homocastasterone (cpd23096) in ModelSEED biochemistry

formula C29H50O5, charge 0, mass 478.0; SMILES CC[C@@H](C(C)C)[C@@H](O)[C@H](O)[C@@H](C)[C@H]1CC[C@H]2[C@@H]3CC(=O)[C@H]4C[C@H](O)[C@H](O)C[C@]4(C)[C@H]3CC[C@]12C; InChIKey WADMTJKRYLAHQV-NKOPCKDMSA-N

Synonyms: 28-homoCS; 28-homocastasterone

MetaCyc CPD-11827

Consumed in:
- 3-phosphoadenylylsulfate + (22R,23R)-28-homocastasterone <=> Adenosine 3-5-bisphosphate + 28-Homocastasterone-Sulfates (rxn21171, EC 2.8.2.M2)
- 3-phosphoadenylylsulfate + (22R,23R)-28-homocastasterone <=> Adenosine 3-5-bisphosphate + H+ + (22R,23R)-28-homocastasterone-22-O-sulfate (rxn21172)